Pacs1 (MGI:MGI:1277113)
Organism: Mus musculus
Type: Gene Ontology causal activity model

Annotated activities:
- Pacs1 acts causally upstream of or within protein localization to Golgi apparatus [direct assay: PMID 9695949]
Other statements:
- Pacs1 (located in COPI-coated vesicle) [direct assay: PMID 9695949]